EC 2.6.1.122: UDP-N-acetyl-3-dehydro-alpha-D-glucosamine 3-aminotranferase (BRENDA)
MetaCyc pathways: UDP-3-acetamido-2-amino-2,3-dideoxy-alpha-D-glucopyranose biosynthesis

Protein:
- DN052_01110 (Q6QHI5); Acidithiobacillus ferrooxidans [Sweet 2004]

Natural substrates and products:
- UDP-N-acetyl-3-dehydro-alpha-D-glucosamine + L-glutamate -> UDP-2-acetamido-3-amino-2,3-dideoxy-alpha-D-glucopyranose + 2-oxoglutarate; Acidithiobacillus ferrooxidans [Sweet 2004]

Function:
- physiological function (enzyme participates, together with EC 1.1.1.374, UDP-N-acetylglucosamine 3-dehydrogenase, in the synthesis of 2,3-diamino-2,3-dideoxy-D-glucopyranose, a component of lipid A in some bacteria); Acidithiobacillus ferrooxidans [Sweet 2004]

Variants:
- K190A (inactive); Acidithiobacillus ferrooxidans [Sweet 2004]

Cloning:
- expression in Escherichia coli; Acidithiobacillus ferrooxidans [Sweet 2004]

Names used:
- gnnB; Acidithiobacillus ferrooxidans [Sweet 2004]

References:
[Sweet 2004] Sweet, C.; Ribeiro, A.; Raetz, C. Oxidation and transamination of the 3''-position of UDP-N-acetylglucosamine by enzymes from Acidithiobacillus ferrooxidans Role in the formation of lipid a molecules with four amide-linked acyl chains (2004), J. Biol. Chem., 279, 25400-25410 .